Organism: Homo sapiens

Steps:

Step 1: RNA demethylases demethylate N6-methyladenosine RNA
Fe2+- and oxoglutarate-dependent ALKB oxygenase family members are able to oxidatively demethylate alkylated DNA and RNA, thereby repairing them. The family members alpha-ketoglutarate-dependent dioxygenase FTO (FTO) and RNA demethylase ALKBH5 (ALKBH5) localise to the nucleus and can both specifically demethylate N(6)-methyladenosine (m6A) RNA, the most abundant internal modification of messenger RNA (mRNA) in higher eukaryotes (Han et al. 2010, Jia et al. 2011, Xu et al. 2014). FTO contributes to the regulation of the global metabolic rate, energy expenditure and energy homeostasis and is associated with body mass index (BMI) (Dina et al. 2007, Frayling et al. 2007, Zhang et al. 2015; reviews - Zhao et al. 2014, Merkestein & Sellayah 2015). ALKBH5 could play a role in spermatogenesis. Alkbh5-deficient male mice have increased N6-methyladenosine in mRNA and are characterised by impaired fertility (Zheng et al. 2013).
Inputs: N6-methyladenosine + 2OG + Fe2+
Outputs: CO2 + adenosine + CH2O + SUCCA
Location: nucleoplasm
Catalyst: RNA demethylases, oxidative RNA demethylase activity
Where:
  2OG = 2-oxoglutarate(2-)
  CH2O = formaldehyde
  SUCCA = succinate(2-)
  RNA demethylases = any of ALKBH5:Fe2+, FTO:Fe2+
  ALKBH5:Fe2+ = complex of Fe2+, ALKBH5
  FTO:Fe2+ = complex of FTO, Fe2+
Evidence (PubMed): 20376003, 26788058, 17496892, 17434869, 22002720, 24616105, 24778178, 24627050, 23177736

Participating genes (sub-pathways included) (7): ALKBH2, ALKBH3, ALKBH5, ASCC1, ASCC2, ASCC3, FTO

Name of the pathway: Reversal of alkylation damage by DNA dioxygenases
Reactome R-HSA-73943; GO: DNA alkylation repair (GO:0006307)

Parent pathway: DNA Damage Reversal
Sub-pathways:
- ALKBH2 mediated reversal of alkylation damage
- ALKBH3 mediated reversal of alkylation damage

DNA in cells is susceptible to different types of cytotoxic and mutagenic damage caused by alkylating agents. These genotoxic chemicals generate major lesions like 1-methyladenine, 3-methyladenine, 3-methylcytosine and O6-methylguanine in DNA. Cells have built in repair mechanisms against such toxic molecules. For example, 3-methyladeninie-DNA glycosylases excise some methylated bases while MGMT/hAGT protein transfers alkyl groups from others lesions onto cysteine residues. E.coli AlkB protein has a unique function wherein 1-methyladenine and 3-methylcytosine are demethylated by a combination of oxidative decarboxylation and hydroxylation activities. AlkB and its human orthologs, ALKBH2 (ABH2) and ALKBH3 (ABH3) belong to alpha-ketoglutarate deoxygenase family of enzymes that oxidize chemically inert compounds in the presence of alpha-ketoglutarate, oxygen and ferrous ions. As a byproduct of these chemical reactions, formaldehyde is released in the case of methylated lesions and acetaldehyde in the case 1-ethyladenine in DNA. CO2 and succinate are also released in an intermediate step not shown in the following illustration. Unlike other mechanisms which involve some kind of nuclease activities, this type of repair mechanism leaves the repaired bases intact by just removing the reactive alkyl groups that get bound to the bases thereby effecting accurate restoration of damaged DNA sequences (Trewick et al. 2002, Duncan et al. 2002, Sedgwick 2004).
Evidence (PubMed): 12226667, 15040447, 12486230